Interactions of acidophilic sulphate‐reducing bacteria (aSRB) with different microbial groups
Acidophilic sulphate‐reducing bacteria: Diversity, ecophysiology, and applications. Luis Felipe Valdez‐Nuñez, et al. Environ Microbiol Rep. 2024 Oct;16(5). PMC11471286, F3

Interactions of acidophilic sulphate‐reducing bacteria (aSRB) with different microbial groups. (1) Heterotrophic bacteria (HB) metabolize acetate that is released after lactate/glycerol oxidation of aSRB, thus decreasing its concentration. In return, the former bacteria produce H2, which is a suitable electron donor for aSRB. (2) Sulphur‐oxidizing bacteria (SOB) oxidize H2S with O2, thus generating sulphate and low O2 conditions that are suitable for the development and activity of aSRB. (3) aSRB could develop a collaborative behaviour with methanogenic archaea (MA). The former bacteria produce acetate after incomplete ethanol oxidation, which is a suitable carbon source for MA. (4) Anaerobic methanotrophic archaea (ANME) transfer electrons from methane oxidation to aSRB for sulphate reduction. (5) Biodegradation of complex organic matter could be performed in a direct and indirect way; the former requires that aSRB have the metabolic pathway for polymeric material degradation and the latter involves a multi‐step process carried out by other microbial guilds such as acidophilic lignocellulose‐degrading bacteria (aLDB). (6) Acidophilic Fe(III)‐reducing bacteria (aFeRB) and aSRB could compete for specific carbon sources and Fe3+ as terminal electron acceptor. MA and aSRB can compete for electron donors (e.g. H2) under high sulphate conditions. Interactions 1, 3, 5, and 6 were corroborated by culture experiments and interactions 2 and 4 by molecular‐based data (Created with BioRender)

Possible Homo sapiens genes, matched automatically to the figure's text: GSTM1, STAC3, ALDOB, AMD1, AMD1P2
